Pathway: L-valine biosynthesis
Organism: Salmonella dublin (strain CT_02021853)

Class: Amino-acid biosynthesis

Sub-pathway: L-valine from pyruvate
Step 2 of 4: Ketol-acid reductoisomerase (NADP(+)), gene ilvC (SeD_A4299), UniProt B5FN70, EC 1.1.1.86
  (2R)-2,3-dihydroxy-3-methylbutanoate + NADP(+) = (2S)-2-acetolactate + NADPH + H(+) [RHEA:22068]
  (2R,3R)-2,3-dihydroxy-3-methylpentanoate + NADP(+) = (S)-2-ethyl-2-hydroxy-3-oxobutanoate + NADPH + H(+) [RHEA:13493]
  Cofactors: Mg(2+)
  Evidence for the pathway: by sequence model
Step 3 of 4: Dihydroxy-acid dehydratase, gene ilvD (SeD_A4294), UniProt B5FN65, EC 4.2.1.9
  (2R)-2,3-dihydroxy-3-methylbutanoate => 3-methyl-2-oxobutanoate + H2O [RHEA:24809]
  (2R,3R)-2,3-dihydroxy-3-methylpentanoate => (S)-3-methyl-2-oxopentanoate + H2O [RHEA:27694]
  Cofactors: [2Fe-2S] cluster, Mg(2+)
  Function: Functions in the biosynthesis of branched-chain amino acids. Catalyzes the dehydration of (2R,3R)-2,3-dihydroxy-3-methylpentanoate (2,3-dihydroxy-3-methylvalerate) into 2-oxo-3-methylpentanoate (2-oxo-3-methylvalerate) and of (2R)-2,3-dihydroxy-3-methylbutanoate (2,3-dihydroxyisovalerate) into 2-oxo-3-methylbutanoate (2-oxoisovalerate), the penultimate precursor to L-isoleucine and L-valine, respectively.
  Evidence for the pathway: by sequence model
